One subsystem of OptFlux repository model iLB1027, a genome-scale metabolic model of an organism that the file does not name: 5 reactions and 6 genes.
The model file names no subsystems; reactions are grouped by the subsystem or pathway that their identifiers have in BiGG, VMH, KEGG or MetaCyc, so a group may be only a fragment of its pathway.

1. GDP-mannose-3-sulftransferase
   3-Phosphoadenylyl sulfate + GDP-mannose → H+ + GDP-mannose-2-sulfate + Adenosine 3,5-bisphosphate  (cytoplasm)
   Genes: G_307977

2. UDP-beta-L-rhamnose synthase
   H+ + UDP-glucose + NADPH → UDP-beta-L-rhamnose + NADP+ + H2O  (cytoplasm)
   Genes: G_304393 or G_311174

3. UDP-D-glucuronate decarboxylase, EC 4.1.1.35
   H+ + UDP-glucuronate → CO2 + UDP-D-xylose  (cytoplasm)
   Genes: G_311488

4. UTP:alpha-D-glucose-1-phosphate uridylyltransferase
   H+ + D-Glucose 1-phosphate + UTP → UDP-glucose + Diphosphate  (chloroplast)
   Genes: G_303142

5. UDP-galactose 4-epimerase
   UDP-glucose ⇌ UDP-alpha-D-galactose  (chloroplast)
   Genes: G_308368

Genes: G_307977, G_304393, G_311174, G_311488, G_308368, G_303142

Subsystem: Nucleotide sugar metabolism